FIGURE 1 A schematic overview of the GATOR1/2‐mTOR pathway
ePoster. NA NA, et al. Eur J Neurol. 2025 Jun;32(Suppl 1). PMC12822484, F0

FIGURE 1 A schematic overview of the GATOR1/2‐mTOR pathway. Mutations in GATOR genes lead to mTORC1 upregulation, resulting in hyperactivation of this pathway

Text mining of the figure suggests these Homo sapiens genes: AGA, SEH1L, WDR24, WDR59, MIOS, SEC13, NPRL3, NPRL2, DEPDC5
